Organism: Mycoplasmopsis synoviae (strain 53) (Mycoplasma synoviae)

Member: tRNA (guanine-N(7)-)-methyltransferase, gene trmB (MS53_0113), UniProt Q4A6T7, EC 2.1.1.33
  guanosine(46) in tRNA + S-adenosyl-L-methionine = N(7)-methylguanosine(46) in tRNA + S-adenosyl-L-homocysteine [RHEA:42708]
  Evidence for the pathway: by sequence model

Pathway: N(7)-methylguanine-tRNA biosynthesis (trna modification) in Mycoplasmopsis synoviae (strain 53) (Mycoplasma synoviae).
